# S100A3
Organism: Homo sapiens

Complexes listed under this subunit:
S100A3 x2 [PDB; PDB:1kso, PDB:3nsk, PDB:3nso, PDB:3nsi, PDB:3nsl]